Automatic matches of the figure's words to Homo sapiens gene names (unchecked): TMC6, SCARNA10, MIR577, CTNNB1, TPI1, ARHGEF5, TIMELESS, HAVCR1, WNT1, WNT2, WNT2B, WNT3, WNT3A, WNT4, WNT6, WNT7A, WNT7B, WNT8A, WNT8B, WNT9A, WNT9B, WNT10A, WNT10B, WNT11, WNT16, WNT5A, WNT5B

Caption: Graphical abstract. Long non-coding RNA FGD5-AS1 expression is markedly elevated in pancreatic cancer tissues and cells, and it could upregulate the expression of LPR6 and β-catenin by suppressing miR-577 expression via a ceRNA mechanism. Therefore, FGD5-AS1 modulated proliferation, migration and invasion of pancreatic cancer cells through miR-577/Wnt signaling axis. Lnc, long non-coding; miR, microRNA; ce, competing endogenous.
Paper: FGD5-AS1 is an oncogenic lncRNA in pancreatic cancer and regulates the Wnt/β-catenin signaling pathway via miR-577. Wei-Tao Zhang, et al. Oncol Rep. 2022 Jan;47(1):21. PMC8630524, F7
Pathway figure: FGD5-AS1 is an oncogenic lncRNA in pancreatic cancer and regulates the Wnt/Beta-catenin signaling pathway via miR-577
